Drug group: Dihydrostreptomycin
KEGG drug group DG01122

[Class]
Antibacterial
DG01447  Aminoglycoside antibiotic

[Members]
D07840  Dihydrostreptomycin (INN)
D02512  Dihydrostreptomycin sulfate (USP)

[Comment]
ATC code: S01AA15
